Thiamine diphosphate biosynthesis in Marinobacter nauticus (strain ATCC 700491 / DSM 11845 / VT8) (Marinobacter aquaeolei)

Class: Cofactor biosynthesis

Member: tRNA sulfurtransferase, gene thiI (Maqu_3649), UniProt A1U6U9, EC 2.8.1.4
  [ThiI sulfur-carrier protein]-S-sulfanyl-L-cysteine + a uridine in tRNA + 2 reduced [2Fe-2S]-[ferredoxin] + ATP + H(+) = [ThiI sulfur-carrier protein]-L-cysteine + a 4-thiouridine in tRNA + 2 oxidized [2Fe-2S]-[ferredoxin] + AMP + diphosphate [RHEA:24176]
  [ThiS sulfur-carrier protein]-C-terminal Gly-Gly-AMP + S-sulfanyl-L-cysteinyl-[cysteine desulfurase] + AH2 = [ThiS sulfur-carrier protein]-C-terminal-Gly-aminoethanethioate + L-cysteinyl-[cysteine desulfurase] + A + AMP + 2 H(+) [RHEA:43340]
  Location: Cytoplasm
  Evidence for the pathway: by sequence model

Sub-pathway: thiamine phosphate from 4-amino-2-methyl-5-diphosphomethylpyrimidine and 4-methyl-5-(2-phosphoethyl)-thiazole
Step 1 of 1: Thiamine-phosphate synthase, gene thiE (Maqu_0687), UniProt A1TYG6, EC 2.5.1.3
  2-[(2R,5Z)-2-carboxy-4-methylthiazol-5(2H)-ylidene]ethyl phosphate + 4-amino-2-methyl-5-(diphosphooxymethyl)pyrimidine + 2 H(+) = thiamine phosphate + CO2 + diphosphate [RHEA:47844]
  2-(2-carboxy-4-methylthiazol-5-yl)ethyl phosphate + 4-amino-2-methyl-5-(diphosphooxymethyl)pyrimidine + 2 H(+) = thiamine phosphate + CO2 + diphosphate [RHEA:47848]
  4-methyl-5-(2-phosphooxyethyl)-thiazole + 4-amino-2-methyl-5-(diphosphooxymethyl)pyrimidine + H(+) = thiamine phosphate + diphosphate [RHEA:22328]
  Cofactors: Mg(2+)
  Function: Condenses 4-methyl-5-(beta-hydroxyethyl)thiazole monophosphate (THZ-P) and 2-methyl-4-amino-5-hydroxymethyl pyrimidine pyrophosphate (HMP-PP) to form thiamine monophosphate (TMP).
  Evidence for the pathway: by sequence model
